Ligand: Halothane
Organism: Homo sapiens

Receptors in cell-cell communication lists:
ATP5F1D (ATP synthase F(1) complex subunit delta, mitochondrial): listed by MetaLinksDB; metabolite activation; score 800
GRIN2A (Glutamate receptor ionotropic, NMDA 2A): listed by MetaLinksDB; metabolite inhibition; score 825
GRIN3A (Glutamate receptor ionotropic, NMDA 3A): listed by MetaLinksDB; metabolite inhibition; score 820
GRIN3B (Glutamate receptor ionotropic, NMDA 3B): listed by MetaLinksDB; metabolite inhibition; score 820
KCNJ3 (G protein-activated inward rectifier potassium channel 1): listed by MetaLinksDB; metabolite inhibition; score 800
NPSR1 (Neuropeptide S receptor): listed by MetaLinksDB; metabolite binding; score 800
RHO (Rhodopsin): listed by MetaLinksDB; metabolite binding; score 800
RYR1 (Ryanodine receptor 1): listed by MetaLinksDB; metabolite activation; score 977